A human disease entry

Genes:
CCND2 (amplification) (cyclin D2)
FGFR3 (fibroblast growth factor receptor 3)
KIT (KIT proto-oncogene, receptor tyrosine kinase)
STK11 (serine/threonine kinase 11)

Pathways:
PI3K-Akt signaling pathway (hsa04151)

Drugs:
Ifosfamide
Vinblastine sulfate
Etoposide
Etoposide phosphate
Dactinomycin
Bleomycin sulfate
Cisplatin

This disease is Testicular cancer.
KEGG disease H00023
Category: Cancer

Testicular germ cell tumor (TGCT) comprises about 98% of all testicular neoplasms and is thereby the most common malignancy among young males. Overall, three different entities of TGCT can be distinguished: teratomas and yolk sac tumors of newborns and infants, seminomatous and nonseminomatous germ cell tumors of adolescents and young adults, and spermatocytic seminoma of elderly men. Recent studies of TGCTs have suggested that overexpression of cyclin D2 is a very early, possibly the oncogenic, event in GC tumorigenesis.

Classification:
Human diseases in ICD-11 classification > 02 Neoplasms > Malignant neoplasms, except primary neoplasms of lymphoid, haematopoietic, central nervous system or related tissues > Malignant neoplasms, stated or presumed to be primary, of specified sites, except of lymphoid, haematopoietic, central nervous system or related tissues > Malignant neoplasms of male genital organs > 2C80  Malignant neoplasms of testis
Tumor markers [br08442.html]
Cancer-associated carbohydrates [br08441.html]

Cross-references:
ICD-11: 2C80
MeSH: D013736
OMIM: 273300

References:
Lind GE et al. The epigenome of testicular germ cell tumors. APMIS 115:1147-60 (2007) PMID:18042148 [description, tumor type]
Chaganti RS and Houldsworth J. Genetics and biology of adult human male germ cell tumors. Cancer Res 60:1475-82 (2000) PMID:10749107 [gene, tumor type]
Lutzker SG and Barnard NJ. Testicular germ cell tumors: molecular understanding and clinical implications. Mol Med Today 4:404-11 (1998) PMID:9791864
Bahrami A et al. An overview of testicular germ cell tumors. Arch Pathol Lab Med 131:1267-80 (2007) PMID:17683189 [tumor type]
Houldsworth J et al. Aberrant expression of cyclin D2 is an early event in human male germ cell tumorigenesis. Cell Growth Differ 8:293-9 (1997) PMID:9056671 [CCND2]
Goriely A et al. Activating mutations in FGFR3 and HRAS reveal a shared genetic origin for congenital disorders and testicular tumors. Nat Genet 41:1247-52 (2009) PMID:19855393 [FGFR3]
Tian Q et al. Activating c-kit gene mutations in human germ cell tumors. Am J Pathol 154:1643-7 (1999) PMID:10362788 [KIT]
Avizienyte E et al. Somatic mutations in LKB1 are rare in sporadic colorectal and testicular tumors. Cancer Res 58:2087-90 (1998) PMID:9605748 [STK11]
